One subsystem of Taffi2014 - Extension of metabolic reconstruction of Pseudomonas putida KT2440 with aerobic pathway of PCBs degradation (BioModels MODEL1407250000), a genome-scale metabolic model of Pseudomonas putida: 1 reaction and 3 genes.

- 2 Hydrogen peroxide => 2 H2O + O2 in the cytoplasm. catalase (EC 1.11.1.6), encoded by (PP_0481) or (PP_2887) or (PP_0115). PMID 12534463.

Subsystem: Other